Curated lipid reactions of one Rattus norvegicus enzyme (SwissLipids):

- 1,2-diacyl-sn-glycero-3-phospho-1D-myo-inositol-4,5-bisphosphate + ATP => 1,2-diacyl-sn-glycero-3-phospho-1D-myo-inositol-3,4,5-trisphosphate + H+ + ADP [RHEA:21293]

The entry described above is Ipmk (Inositol polyphosphate multikinase, Q99NI4), Rattus norvegicus.